# RARB (retinoic acid receptor beta)

Organism: Homo sapiens
Source: TRRUST v2
Content: regulatory links found by sentence-based text mining and checked by hand

Activated targets (1):
- RARB (retinoic acid receptor beta): PMID 12767074

Targets, direction not stated (2):
- THBD (thrombomodulin): PMID 11036068
- ADH5 (alcohol dehydrogenase 5 (class III), chi polypeptide): PMID 1996113
